# A0A0R4IZW4
Organism: Mus musculus

Receptors in cell-cell communication lists:
- A0A0R4J0I9: listed by OmniPath ligrecextra; PMID 11854294
- Art1 (GPI-linked NAD(P)(+)--arginine ADP-ribosyltransferase 1): listed by OmniPath ligrecextra; PMID 11498506
- Itgav (Integrin alpha-V): listed by OmniPath ligrecextra; PMID 32196115
- Pdgfra (Platelet-derived growth factor receptor alpha): listed by OmniPath ligrecextra; stimulation; PMID 15207811, 7679113, 16189514, 21071413, 2544881, 11297552, 15207812, 9677323, 10806482, 11331882, 15767546, 28267575, 18988627, 23331499, 9739761, 11803579
- Pdgfrb (Platelet-derived growth factor receptor beta): listed by OmniPath ligrecextra; stimulation; PMID 7679113, 16189514, 11903042, 11297552, 2850496, 15207811, 17981115, 15207812, 20577048, 30150707, 10806482, 11331882, 20534510, 28267575, 9739761
- S1pr1 (Sphingosine 1-phosphate receptor 1): listed by OmniPath ligrecextra; PMID 32196115